A drug

Properties
* Formula: C19H19NOS
* Exact mass: 309.1187
* Mol weight: 309.43

Efficacy
* Antiallergic, Antiasthmatic, H1 receptor antagonist

Targets
* HRH1

Pathways of the targets
* Neuroactive ligand-receptor interaction (hsa04080)
* Inflammatory mediator regulation of TRP channels (hsa04750)

Interactions
* Drug interaction

Class
* Anti-allergic agent
* DG01557  Histamine receptor antagonist
* DG01482  Histamine receptor H1 antagonist

The drug described above: Ketotifen (INN)
KEGG drug D08105
Also called: Alaway (TN)

Classification
* Anatomical Therapeutic Chemical (ATC) classification > R RESPIRATORY SYSTEM > R06 ANTIHISTAMINES FOR SYSTEMIC USE > R06A ANTIHISTAMINES FOR SYSTEMIC USE > R06AX Other antihistamines for systemic use > R06AX17 Ketotifen
* Anatomical Therapeutic Chemical (ATC) classification > S SENSORY ORGANS > S01 OPHTHALMOLOGICALS > S01G DECONGESTANTS AND ANTIALLERGICS > S01GX Other antiallergics > S01GX08 Ketotifen
* Risk category of Japanese OTC drugs > Second-class OTC drugs > Inorganic and organic chemicals > Ketotifen
* Drug groups > Anti-allergic agent > DG01557  Histamine receptor antagonist > DG01482  Histamine receptor H1 antagonist > DG01115  Ketotifen
* Target-based classification of drugs > G Protein-coupled receptors > Rhodopsin family > Histamine > HRH1
* Rx-to-OTC switch list in the USA [br08315.html]

Comment
* ATC code: R06AX17 S01GX08
* Chemical structure group: DG01115
* Product (DG01115): D01332<JP>

Cross-references
* CAS: 34580-13-7
* PubChem: 96024795
* ChEBI: 92511
* LigandBox: D08105
* NIKKAJI: J19.479D
